Relations between molecules in a Homo sapiens pathway from NCI Pathway Interaction Database (part 5 of 5).
These relations were computed from reaction records, so a cited paper may support only one of the underlying steps.

- Found in complexes with one another: GRAP2, LAT, LCP2, NCK1, VAV1.
- Found in complexes with one another: GRAP2, LAT, LCP2, PIK3CA, VAV1.
- Found in complexes with one another: FYB1, GRAP2, LAT, LCP2.
- Found in complexes with one another: GRAP2, LAT, LCP2, MAP4K1.
- Found in complexes with one another: GAB2, PIK3CA, PTPN11.
- Found in complexes with one another: BCL10, CARD11, MALT1, PDPK1, TRAF6 [PMID 15125833, 15746428, 17098202, 17478723].
- Found in complexes with one another: PDPK1, PRKCQ.
- Found in complexes with one another: FLNA, PRKCQ.
- Found in complexes with one another: PRKCQ, STK39.
- Found in complexes with one another: CD28, CD80.
- Found in complexes with one another: CD28, CD86.
- Found in complexes with one another: CHUK, IKBKB, IKBKG [PMID 9346485, 9751059, 9751060, 10893415, 11057907, 11971985 and 10 more].
- Found in complexes with one another: GRB2, SHC1, SOS1 [PMID 7556090, 8112292, 9489702, 9716598, 11071869, 11377828 and 7 more].
- Found in complexes with one another: AKT1, MAP3K8.
- Found in complexes with one another: CDC42, WAS.
- Found in complexes with one another: CSK, PAG1.
- Found in complexes with one another: RAP1A, RASSF5.


Pathway: TCR signaling in naïve CD4+ T cells